mono-(2-ethylhexyl)phthalate (part 3 of 5)
Homo sapiens, Comparative Toxicogenomics Database, MeSH C016599

- [Diethylhexyl Phthalate results in increased abundance of mono-(2-ethylhexyl)phthalate] which results in increased methylation of MIB2 gene (PMID 33872906)
- [Diethylhexyl Phthalate results in increased abundance of mono-(2-ethylhexyl)phthalate] which affects the expression of MIR106B (PMID 30481674)
- [Diethylhexyl Phthalate results in increased abundance of mono-(2-ethylhexyl)phthalate] which results in decreased methylation of MIR1179 promoter (PMID 33872906)
- [Diethylhexyl Phthalate results in increased abundance of mono-(2-ethylhexyl)phthalate] which results in increased methylation of MIR124-2 gene (PMID 33872906)
- [Endocrine Disruptors results in increased abundance of mono-(2-ethylhexyl)phthalate] which affects the methylation of MIR1246 gene (PMID 32916427)
- [monoethyl phthalate co-treated with mono-(2-ethylhexyl)phthalate co-treated with monobutyl phthalate co-treated with mono-isobutyl phthalate co-treated with monoisononylphthalate co-treated with mono-benzyl phthalate] results in increased expression of MIR141 mRNA (PMID 35861251)
- [Diethylhexyl Phthalate results in increased abundance of mono-(2-ethylhexyl)phthalate] which affects the expression of MIR15B (PMID 30481674)
- [monoethyl phthalate co-treated with mono-(2-ethylhexyl)phthalate co-treated with monobutyl phthalate co-treated with mono-isobutyl phthalate co-treated with monoisononylphthalate co-treated with mono-benzyl phthalate] affects the expression of MIR184 mRNA (PMID 35861251)
- [Diethylhexyl Phthalate results in increased abundance of mono-(2-ethylhexyl)phthalate] which results in increased methylation of MIR1914 gene (PMID 33872906)
- MIR27B mRNA inhibits the reaction [mono-(2-ethylhexyl)phthalate results in increased expression of PCNA mRNA] (PMID 30858031)
- MIR27B mRNA inhibits the reaction [mono-(2-ethylhexyl)phthalate results in increased expression of PCNA protein] (PMID 30858031)
- MYC protein affects the reaction [mono-(2-ethylhexyl)phthalate results in decreased expression of MIR27B mRNA] (PMID 30858031)
- MIR372 mRNA inhibits the reaction [mono-(2-ethylhexyl)phthalate results in increased expression of PCNA mRNA] (PMID 30858031)
- MIR372 mRNA inhibits the reaction [mono-(2-ethylhexyl)phthalate results in increased expression of PCNA protein] (PMID 30858031)
- [Diethylhexyl Phthalate results in increased abundance of mono-(2-ethylhexyl)phthalate] which affects the expression of MIR374A (PMID 30481674)
- [Diethylhexyl Phthalate results in increased abundance of mono-(2-ethylhexyl)phthalate] which results in increased methylation of MIR4262 gene (PMID 33872906)
- [Diethylhexyl Phthalate results in increased abundance of mono-(2-ethylhexyl)phthalate] which results in increased methylation of MIR4277 gene (PMID 33872906)
- [Diethylhexyl Phthalate results in increased abundance of mono-(2-ethylhexyl)phthalate] which results in increased methylation of MIR548H4 gene (PMID 33872906)
- [Diethylhexyl Phthalate results in increased abundance of mono-(2-ethylhexyl)phthalate] which results in increased methylation of MIR5579 gene (PMID 33872906)
- [Diethylhexyl Phthalate results in increased abundance of mono-(2-ethylhexyl)phthalate] which results in decreased methylation of MIR921 promoter (PMID 33872906)
- [monoethyl phthalate co-treated with mono-(2-ethylhexyl)phthalate co-treated with monobutyl phthalate co-treated with mono-isobutyl phthalate co-treated with monoisononylphthalate co-treated with mono-benzyl phthalate] affects the expression of MKI67 mRNA (PMID 35861251)
- 3-(4-methylphenylsulfonyl)-2-propenenitrile inhibits the reaction [mono-(2-ethylhexyl)phthalate results in increased expression of MMP2 mRNA] (PMID 28390675)
- 3-(4-methylphenylsulfonyl)-2-propenenitrile inhibits the reaction [mono-(2-ethylhexyl)phthalate results in increased expression of MMP2 protein] (PMID 28390675)
- Fulvestrant inhibits the reaction [mono-(2-ethylhexyl)phthalate results in increased expression of MMP2 mRNA] (PMID 28390675)
- SB 3CT compound inhibits the reaction [mono-(2-ethylhexyl)phthalate results in increased activity of MMP2 protein] (PMID 22321834)
- [SB 3CT compound results in decreased activity of MMP2 protein] inhibits the reaction [mono-(2-ethylhexyl)phthalate results in increased secretion of MMP2 protein] (PMID 22321834)
- [SB 3CT compound results in decreased activity of MMP2 protein] which results in decreased susceptibility to mono-(2-ethylhexyl)phthalate (PMID 22321834)
- 2-chloro-5-nitrobenzanilide inhibits the reaction [mono-(2-ethylhexyl)phthalate results in decreased expression of MMP9 protein] (PMID 28416457)
- 3-(4-methylphenylsulfonyl)-2-propenenitrile inhibits the reaction [mono-(2-ethylhexyl)phthalate results in increased expression of MMP9 mRNA] (PMID 28390675)
- 3-(4-methylphenylsulfonyl)-2-propenenitrile inhibits the reaction [mono-(2-ethylhexyl)phthalate results in increased expression of MMP9 protein] (PMID 28390675)
- [bisphenol A co-treated with mono-(2-ethylhexyl)phthalate co-treated with mono-benzyl phthalate co-treated with monobutyl phthalate] results in increased secretion of MMP9 protein (PMID 30398665)
- Fulvestrant inhibits the reaction [mono-(2-ethylhexyl)phthalate results in increased expression of MMP9 mRNA] (PMID 28390675)
- mifobate inhibits the reaction [mono-(2-ethylhexyl)phthalate results in decreased expression of MMP9 protein] (PMID 28416457)
- PPARG mRNA promotes the reaction [mono-(2-ethylhexyl)phthalate results in decreased expression of MMP9 protein] (PMID 28416457)
- [bisphenol A co-treated with mono-(2-ethylhexyl)phthalate co-treated with mono-benzyl phthalate co-treated with monobutyl phthalate] results in decreased expression of MRC1 mRNA (PMID 30398665)
- [Diethylhexyl Phthalate results in increased abundance of mono-(2-ethylhexyl)phthalate] which results in decreased methylation of MRPL10 promoter (PMID 33872906)
- [Diethylhexyl Phthalate results in increased abundance of mono-(2-ethylhexyl)phthalate] which results in increased methylation of MRPS36 gene (PMID 33872906)
- [Diethylhexyl Phthalate results in increased abundance of mono-(2-ethylhexyl)phthalate] which results in increased methylation of MSANTD1 gene (PMID 33872906)
- [Diethylhexyl Phthalate results in increased abundance of mono-(2-ethylhexyl)phthalate] which results in decreased methylation of MSC promoter (PMID 33872906)
- [Diethylhexyl Phthalate results in increased abundance of mono-(2-ethylhexyl)phthalate] which results in increased methylation of MSI1 gene (PMID 33872906)
- RAP1A protein promotes the reaction [mono-(2-ethylhexyl)phthalate results in increased expression of MTOR mRNA] (PMID 38522500)
- [Diethylhexyl Phthalate results in increased abundance of mono-(2-ethylhexyl)phthalate] which results in increased methylation of MYBPC1 gene (PMID 33872906)
- [bisphenol A co-treated with mono-(2-ethylhexyl)phthalate] results in increased expression of MYC protein (PMID 34910997)
- tubastatin A inhibits the reaction [[bisphenol A co-treated with mono-(2-ethylhexyl)phthalate] results in increased expression of MYC protein] (PMID 34910997)
- [Diethylhexyl Phthalate results in increased abundance of mono-(2-ethylhexyl)phthalate] which results in decreased methylation of MYOM2 gene (PMID 33872906)
- [Diethylhexyl Phthalate results in increased abundance of mono-(2-ethylhexyl)phthalate] which results in increased methylation of MYT1L gene (PMID 33872906)
- [Diethylhexyl Phthalate results in increased abundance of mono-(2-ethylhexyl)phthalate] which results in decreased methylation of NADK2 5' UTR (PMID 33872906)
- [Diethylhexyl Phthalate results in increased abundance of mono-(2-ethylhexyl)phthalate] which results in increased methylation of NBPF22P gene (PMID 33872906)
- [Diethylhexyl Phthalate results in increased abundance of mono-(2-ethylhexyl)phthalate] which results in increased methylation of NCALD 3' UTR (PMID 33872906)
- mono-(2-ethylhexyl)phthalate promotes the reaction [NCOA1 protein binds to and results in increased activity of NR1H2 protein] (PMID 27551952)
- mono-(2-ethylhexyl)phthalate promotes the reaction [NCOA1 protein binds to and results in increased activity of NR1H3 protein] (PMID 27551952)
- mono-(2-ethylhexyl)phthalate inhibits the reaction [PPARA protein binds to NCOR1 protein] (PMID 20123618)
- [Diethylhexyl Phthalate results in increased abundance of mono-(2-ethylhexyl)phthalate] which results in increased methylation of NCOR2 gene (PMID 33872906)
- [Diethylhexyl Phthalate results in increased abundance of mono-(2-ethylhexyl)phthalate] which results in increased methylation of NDE1 gene (PMID 33872906)
- RSL3 compound promotes the reaction [mono-(2-ethylhexyl)phthalate results in decreased expression of NFE2L2 protein] (PMID 36438553)
- mono-(2-ethylhexyl)phthalate promotes the reaction [NFKB2 protein binds to PTGS2 promoter] (PMID 26751383)
- [Diethylhexyl Phthalate results in increased abundance of mono-(2-ethylhexyl)phthalate] which results in increased expression of NOTCH1 protein (PMID 38042133)
- [Diethylhexyl Phthalate results in increased abundance of mono-(2-ethylhexyl)phthalate] which results in increased methylation of NOTCH1 gene (PMID 33872906)
- mono-(2-ethylhexyl)phthalate binds to and results in increased activity of NR1I2 protein (PMID 16054614, 33049310)
- [Diethylhexyl Phthalate results in increased abundance of mono-(2-ethylhexyl)phthalate] which results in increased methylation of NR4A2 gene (PMID 33872906)
- [Diethylhexyl Phthalate results in increased abundance of mono-(2-ethylhexyl)phthalate] which results in decreased methylation of NSG1 gene (PMID 33872906)
- [Diethylhexyl Phthalate results in increased abundance of mono-(2-ethylhexyl)phthalate] which results in decreased methylation of NT5DC2 promoter (PMID 33872906)
- [Diethylhexyl Phthalate results in increased abundance of mono-(2-ethylhexyl)phthalate] which results in increased methylation of NUBP2 gene (PMID 33872906)
- [Diethylhexyl Phthalate results in increased abundance of mono-(2-ethylhexyl)phthalate] which results in decreased methylation of NUMBL promoter (PMID 33872906)
- [Diethylhexyl Phthalate results in increased abundance of mono-(2-ethylhexyl)phthalate] which results in increased methylation of OLA1 gene (PMID 33872906)
- [Diethylhexyl Phthalate results in increased abundance of mono-(2-ethylhexyl)phthalate] which results in increased methylation of OLFM4 gene (PMID 33872906)
- [Diethylhexyl Phthalate results in increased abundance of mono-(2-ethylhexyl)phthalate] which results in increased methylation of OSBP2 gene (PMID 33872906)
- [Diethylhexyl Phthalate results in increased abundance of mono-(2-ethylhexyl)phthalate] which results in increased methylation of OTOS gene (PMID 33872906)
- [Diethylhexyl Phthalate results in increased abundance of mono-(2-ethylhexyl)phthalate] which results in increased methylation of P2RY1 gene (PMID 33872906)
- [Diethylhexyl Phthalate results in increased abundance of mono-(2-ethylhexyl)phthalate] which results in increased methylation of PACSIN1 gene (PMID 33872906)
- [Diethylhexyl Phthalate results in increased abundance of mono-(2-ethylhexyl)phthalate] which results in decreased methylation of PCDHB10 promoter (PMID 33872906)
- [Diethylhexyl Phthalate results in increased abundance of mono-(2-ethylhexyl)phthalate] which results in increased methylation of PCSK6 3' UTR (PMID 33872906)
- [mono(2-ethyl-5-hydroxyhexyl) phthalate co-treated with mono-(2-ethylhexyl)phthalate co-treated with mono(2-ethyl-5-oxohexyl)phthalate co-treated with 2-ethyl-5-carboxypentyl phthalate co-treated with mono-isobutyl phthalate co-treated with mono-benzyl phthalate co-treated with monoethyl phthalate co-treated with monobutyl phthalate] affects the expression of PFAS mRNA (PMID 37160244)
- [Diethylhexyl Phthalate results in increased abundance of mono-(2-ethylhexyl)phthalate] which results in increased methylation of PGAP2 gene (PMID 33872906)
- PPARA protein promotes the reaction [mono-(2-ethylhexyl)phthalate results in increased expression of PIK3CA protein] (PMID 34380243)
- [Diethylhexyl Phthalate results in increased abundance of mono-(2-ethylhexyl)phthalate] which results in increased methylation of PIK3CG gene (PMID 33872906)
- RAP1A protein promotes the reaction [mono-(2-ethylhexyl)phthalate results in increased expression of PIK3R1 mRNA] (PMID 38522500)
- RBP4 protein promotes the reaction [mono-(2-ethylhexyl)phthalate results in decreased phosphorylation of PIK3R1 protein] (PMID 31228551)
- Acetylcysteine inhibits the reaction [[mono-(2-ethylhexyl)phthalate co-treated with Carbonyl Cyanide m-Chlorophenyl Hydrazone] results in increased expression of PINK1 protein] (PMID 33161305)
- [mono-(2-ethylhexyl)phthalate co-treated with Carbonyl Cyanide m-Chlorophenyl Hydrazone] results in increased expression of PINK1 protein (PMID 33161305)
- PINK1 protein promotes the reaction [[[mono-(2-ethylhexyl)phthalate co-treated with Carbonyl Cyanide m-Chlorophenyl Hydrazone] affects the localization of and results in increased activity of and results in increased ubiquitination of PRKN protein] which results in increased degradation of PRKN protein] (PMID 33161305)
- PINK1 protein promotes the reaction [PRKN protein promotes the reaction [[mono-(2-ethylhexyl)phthalate co-treated with Carbonyl Cyanide m-Chlorophenyl Hydrazone] results in increased degradation of TIMM23 protein]] (PMID 33161305)
- PINK1 protein promotes the reaction [PRKN protein promotes the reaction [[mono-(2-ethylhexyl)phthalate co-treated with Carbonyl Cyanide m-Chlorophenyl Hydrazone] results in increased degradation of TOMM20 protein]] (PMID 33161305)
- PINK1 protein promotes the reaction [PRKN protein promotes the reaction [[mono-(2-ethylhexyl)phthalate co-treated with Carbonyl Cyanide m-Chlorophenyl Hydrazone] results in increased degradation of VDAC1 protein]] (PMID 33161305)
- [Diethylhexyl Phthalate results in increased abundance of mono-(2-ethylhexyl)phthalate] which results in increased methylation of PLA2G12A gene (PMID 33872906)
- [Diethylhexyl Phthalate results in increased abundance of mono-(2-ethylhexyl)phthalate] which results in decreased methylation of PLCD1 promoter (PMID 33872906)
- [Diethylhexyl Phthalate results in increased abundance of mono-(2-ethylhexyl)phthalate] which results in decreased methylation of PLEKHG1 5' UTR (PMID 33872906)
- [Diethylhexyl Phthalate results in increased abundance of mono-(2-ethylhexyl)phthalate] which results in increased methylation of POLR3H 3' UTR (PMID 33872906)
- mono-(2-ethylhexyl)phthalate results in decreased expression of and results in increased methylation of POSTN mRNA (PMID 36314267)
- Diethylhexyl Phthalate inhibits the reaction [mono-(2-ethylhexyl)phthalate results in increased activity of PPARA protein] (PMID 39341470)
- mono-(2-ethylhexyl)phthalate binds to and results in increased activity of PPARA protein (PMID 16326050)
- mono-(2-ethylhexyl)phthalate promotes the reaction [PPARA protein binds to PPARGC1A protein] (PMID 20123618)
- PPARA protein affects the reaction [mono-(2-ethylhexyl)phthalate results in increased expression of PRKCE mRNA] (PMID 22205965)
- [Diethylhexyl Phthalate results in increased abundance of mono-(2-ethylhexyl)phthalate] which results in decreased methylation of PPARG promoter (PMID 37093692)
- mono-(2-ethylhexyl)phthalate binds to and affects the folding of and results in increased activity of PPARG protein (PMID 30085373)
- mono-(2-ethylhexyl)phthalate binds to and results in increased activity of PPARG protein (PMID 16326050, 33049310)
- PPARG mRNA promotes the reaction [mono-(2-ethylhexyl)phthalate results in increased expression of TIMP1 protein] (PMID 28416457)
- [Diethylhexyl Phthalate results in increased abundance of mono-(2-ethylhexyl)phthalate] which results in increased methylation of PPM1A 3' UTR (PMID 33872906)
- [Diethylhexyl Phthalate results in increased abundance of mono-(2-ethylhexyl)phthalate] which results in decreased methylation of PPM1G 5' UTR (PMID 33872906)
- mono-(2-ethylhexyl)phthalate results in decreased expression of and results in increased activity of PPP2CA protein (PMID 35841924)
- Zinc inhibits the reaction [mono-(2-ethylhexyl)phthalate results in increased activity of PPP2CA protein] (PMID 35841924)
- [Diethylhexyl Phthalate results in increased abundance of mono-(2-ethylhexyl)phthalate] which results in increased methylation of PRKCZ gene (PMID 33872906)
- Acetylcysteine inhibits the reaction [[mono-(2-ethylhexyl)phthalate co-treated with Carbonyl Cyanide m-Chlorophenyl Hydrazone] affects the localization of and results in increased ubiquitination of PRKN protein] (PMID 33161305)
- [mono-(2-ethylhexyl)phthalate co-treated with Carbonyl Cyanide m-Chlorophenyl Hydrazone] affects the localization of and results in increased activity of and results in increased ubiquitination of PRKN protein (PMID 33161305)
- [[mono-(2-ethylhexyl)phthalate co-treated with Carbonyl Cyanide m-Chlorophenyl Hydrazone] affects the localization of and results in increased activity of and results in increased ubiquitination of PRKN protein] which results in increased degradation of PRKN protein (PMID 33161305)
- PRKN protein promotes the reaction [[mono-(2-ethylhexyl)phthalate co-treated with Carbonyl Cyanide m-Chlorophenyl Hydrazone] results in increased degradation of TIMM23 protein] (PMID 33161305)
- PRKN protein promotes the reaction [[mono-(2-ethylhexyl)phthalate co-treated with Carbonyl Cyanide m-Chlorophenyl Hydrazone] results in increased degradation of TOMM20 protein] (PMID 33161305)
- PRKN protein promotes the reaction [[mono-(2-ethylhexyl)phthalate co-treated with Carbonyl Cyanide m-Chlorophenyl Hydrazone] results in increased degradation of VDAC1 protein] (PMID 33161305)
- [Diethylhexyl Phthalate results in increased abundance of mono-(2-ethylhexyl)phthalate] which results in increased methylation of PROK2 gene (PMID 33872906)
- [Diethylhexyl Phthalate results in increased abundance of mono-(2-ethylhexyl)phthalate] which results in increased methylation of PRRX1 gene (PMID 33872906)
- [Diethylhexyl Phthalate results in increased abundance of mono-(2-ethylhexyl)phthalate] which results in decreased methylation of PSMB9 promoter (PMID 33872906)
- [Diethylhexyl Phthalate results in increased abundance of mono-(2-ethylhexyl)phthalate] which results in increased methylation of PSMD9 gene (PMID 33872906)
- [mono-(2-ethylhexyl)phthalate co-treated with Androgens deficiency] results in increased expression of PTCH1 mRNA (PMID 26710974)
- mono-(2-ethylhexyl)phthalate inhibits the reaction [cyclopamine results in decreased expression of PTCH1 mRNA] (PMID 26710974)
- [bisphenol A co-treated with mono-(2-ethylhexyl)phthalate] results in decreased expression of PTEN mRNA (PMID 34910997)
- [bisphenol A co-treated with mono-(2-ethylhexyl)phthalate] results in decreased expression of PTEN protein (PMID 34910997)
- [mono-(2-ethylhexyl)phthalate co-treated with bisphenol A co-treated with tubastatin A] results in increased expression of PTEN mRNA (PMID 34910997)
- [mono-(2-ethylhexyl)phthalate co-treated with tubastatin A] results in increased expression of PTEN mRNA (PMID 34910997)
- mono-(2-ethylhexyl)phthalate promotes the reaction [RELB protein binds to PTGS2 promoter] (PMID 26751383)
- [Diethylhexyl Phthalate results in increased abundance of mono-(2-ethylhexyl)phthalate] which results in increased methylation of PTPRN2 gene (PMID 33872906)
- [Diethylhexyl Phthalate results in increased abundance of mono-(2-ethylhexyl)phthalate] which results in increased methylation of PXDN gene (PMID 33872906)
- [Endocrine Disruptors results in increased abundance of mono-(2-ethylhexyl)phthalate] which affects the methylation of PYY 5' UTR (PMID 32916427)
- [Diethylhexyl Phthalate results in increased abundance of mono-(2-ethylhexyl)phthalate] which results in increased methylation of QTMAN gene (PMID 33872906)
- RAP1A protein promotes the reaction [mono-(2-ethylhexyl)phthalate results in decreased expression of Thyroxine] (PMID 38522500)
- RAP1A protein promotes the reaction [mono-(2-ethylhexyl)phthalate results in decreased expression of Triiodothyronine] (PMID 38522500)
- RAP1A protein promotes the reaction [mono-(2-ethylhexyl)phthalate results in increased expression of RAP1B mRNA] (PMID 38522500)
- [Diethylhexyl Phthalate results in increased abundance of mono-(2-ethylhexyl)phthalate] which results in decreased methylation of RAP1GAP 5' UTR (PMID 33872906)
- [Diethylhexyl Phthalate results in increased abundance of mono-(2-ethylhexyl)phthalate] which results in decreased methylation of RARA promoter (PMID 33872906)
- [Diethylhexyl Phthalate results in increased abundance of mono-(2-ethylhexyl)phthalate] which results in increased methylation of RBM38 gene (PMID 33872906)
- [Diethylhexyl Phthalate results in increased abundance of mono-(2-ethylhexyl)phthalate] which results in decreased methylation of RCBTB1 5' UTR (PMID 33872906)
- Fulvestrant inhibits the reaction [mono-(2-ethylhexyl)phthalate results in increased phosphorylation of RELA protein] (PMID 28390675)
- mono-(2-ethylhexyl)phthalate results in increased expression of and results in increased activity of RELA protein (PMID 28390675)
- mono-(2-ethylhexyl)phthalate results in increased phosphorylation of and affects the localization of RELA protein (PMID 28390675)
- [Diethylhexyl Phthalate results in increased abundance of mono-(2-ethylhexyl)phthalate] which results in decreased methylation of RERE 5' UTR (PMID 33872906)
- [Diethylhexyl Phthalate results in increased abundance of mono-(2-ethylhexyl)phthalate] which results in increased methylation of RFNG gene (PMID 33872906)
- [Diethylhexyl Phthalate results in increased abundance of mono-(2-ethylhexyl)phthalate] which results in increased methylation of RHOB gene (PMID 33872906)
- [mono(2-ethyl-5-hydroxyhexyl) phthalate co-treated with mono-(2-ethylhexyl)phthalate co-treated with mono(2-ethyl-5-oxohexyl)phthalate co-treated with 2-ethyl-5-carboxypentyl phthalate co-treated with mono-isobutyl phthalate co-treated with mono-benzyl phthalate co-treated with monobutyl phthalate metabolite co-treated with monoethyl phthalate co-treated with monobutyl phthalate] affects the expression of RNR2 mRNA (PMID 38992643)
- [Diethylhexyl Phthalate results in increased abundance of mono-(2-ethylhexyl)phthalate] which results in increased methylation of RPA1 3' UTR (PMID 33872906)
- [Diethylhexyl Phthalate results in increased abundance of mono-(2-ethylhexyl)phthalate] which results in increased methylation of RPSAP52 gene (PMID 33872906)
- [Diethylhexyl Phthalate results in increased abundance of mono-(2-ethylhexyl)phthalate] which results in decreased methylation of RREB1 5' UTR (PMID 33872906)
- [Diethylhexyl Phthalate results in increased abundance of mono-(2-ethylhexyl)phthalate] which results in increased methylation of RUVBL1 gene (PMID 33872906)
- [Diethylhexyl Phthalate results in increased abundance of mono-(2-ethylhexyl)phthalate] which results in increased methylation of S100A6 gene (PMID 33872906)
- [Diethylhexyl Phthalate results in increased abundance of mono-(2-ethylhexyl)phthalate] which results in increased methylation of SAMD5 gene (PMID 33872906)
- [Diethylhexyl Phthalate results in increased abundance of mono-(2-ethylhexyl)phthalate] which results in increased methylation of SCAF11 exon (PMID 33872906)
- [Diethylhexyl Phthalate results in increased abundance of mono-(2-ethylhexyl)phthalate] which results in increased methylation of SCFD2 gene (PMID 33872906)
- [Diethylhexyl Phthalate results in increased abundance of mono-(2-ethylhexyl)phthalate] which results in increased methylation of SDK1 gene (PMID 33872906)
- [Diethylhexyl Phthalate results in increased abundance of mono-(2-ethylhexyl)phthalate] which results in decreased methylation of SDR9C7 promoter (PMID 33872906)
- [Diethylhexyl Phthalate results in increased abundance of mono-(2-ethylhexyl)phthalate] which results in decreased methylation of SELP promoter (PMID 33872906)
- [Diethylhexyl Phthalate results in increased abundance of mono-(2-ethylhexyl)phthalate] which results in increased methylation of SFRP1 gene (PMID 33872906)
- [Diethylhexyl Phthalate results in increased abundance of mono-(2-ethylhexyl)phthalate] which results in increased methylation of SFXN3 3' UTR (PMID 33872906)
- [Diethylhexyl Phthalate results in increased abundance of mono-(2-ethylhexyl)phthalate] which results in decreased methylation of SLC25A45 promoter (PMID 33872906)
- [Diethylhexyl Phthalate results in increased abundance of mono-(2-ethylhexyl)phthalate] which results in increased methylation of SLC29A1 3' UTR (PMID 33872906)
- [Diethylhexyl Phthalate results in increased abundance of mono-(2-ethylhexyl)phthalate] which results in increased methylation of SLC43A2 gene (PMID 33872906)
- mono-(2-ethylhexyl)phthalate inhibits the reaction [4-phenylbutyric acid results in increased expression of SLC5A6 protein] (PMID 36005737)
- [Diethylhexyl Phthalate results in increased abundance of mono-(2-ethylhexyl)phthalate] which results in decreased methylation of SLC71A1 promoter (PMID 33872906)
- RSL3 compound promotes the reaction [mono-(2-ethylhexyl)phthalate results in decreased expression of SLC7A11 protein] (PMID 36438553)
- [mono-(2-ethylhexyl)phthalate co-treated with Androgens deficiency] results in increased expression of SMO mRNA (PMID 26710974)
- mono-(2-ethylhexyl)phthalate inhibits the reaction [cyclopamine results in increased expression of SMO mRNA] (PMID 26710974)
- [Diethylhexyl Phthalate results in increased abundance of mono-(2-ethylhexyl)phthalate] which results in increased methylation of SMOC2 gene (PMID 33872906)
- [Diethylhexyl Phthalate results in increased abundance of mono-(2-ethylhexyl)phthalate] which results in increased methylation of SNAP25-AS1 gene (PMID 33872906)
- [Diethylhexyl Phthalate results in increased abundance of mono-(2-ethylhexyl)phthalate] which results in decreased methylation of SNX24 gene (PMID 33872906)
- [monoethyl phthalate co-treated with mono-(2-ethylhexyl)phthalate co-treated with monobutyl phthalate co-treated with mono-isobutyl phthalate co-treated with monoisononylphthalate co-treated with mono-benzyl phthalate] results in increased expression of SOD1 mRNA (PMID 35861251)
- [Diethylhexyl Phthalate results in increased abundance of mono-(2-ethylhexyl)phthalate] which results in increased methylation of SOX1 gene (PMID 33872906)
- [Diethylhexyl Phthalate results in increased abundance of mono-(2-ethylhexyl)phthalate] which results in increased methylation of SPON1 gene (PMID 33872906)
- [Diethylhexyl Phthalate results in increased abundance of mono-(2-ethylhexyl)phthalate] which results in increased methylation of SPOPL gene (PMID 33872906)
- [mono(2-ethyl-5-hydroxyhexyl) phthalate co-treated with mono-(2-ethylhexyl)phthalate co-treated with mono(2-ethyl-5-oxohexyl)phthalate co-treated with 2-ethyl-5-carboxypentyl phthalate co-treated with mono-isobutyl phthalate co-treated with mono-benzyl phthalate co-treated with monoethyl phthalate co-treated with monobutyl phthalate] affects the expression of SPRY4-AS1 mRNA (PMID 37160244)
- [Diethylhexyl Phthalate results in increased abundance of mono-(2-ethylhexyl)phthalate] which results in increased methylation of SPTBN1 gene (PMID 33872906)
- [Diethylhexyl Phthalate results in increased abundance of mono-(2-ethylhexyl)phthalate] which results in increased methylation of SRGAP3 gene (PMID 33872906)
- [Diethylhexyl Phthalate results in increased abundance of mono-(2-ethylhexyl)phthalate] which results in increased methylation of SRSF8 exon (PMID 33872906)
- [Diethylhexyl Phthalate results in increased abundance of mono-(2-ethylhexyl)phthalate] which results in increased methylation of STARD9 gene (PMID 33872906)
- [Diethylhexyl Phthalate results in increased abundance of mono-(2-ethylhexyl)phthalate] which results in increased methylation of SUCNR1 gene (PMID 33872906)
- [Diethylhexyl Phthalate results in increased abundance of mono-(2-ethylhexyl)phthalate] which results in increased methylation of SYNE2 gene (PMID 33872906)
- [Diethylhexyl Phthalate results in increased abundance of mono-(2-ethylhexyl)phthalate] which results in increased methylation of TBC1D1 gene (PMID 33872906)
- [Diethylhexyl Phthalate results in increased abundance of mono-(2-ethylhexyl)phthalate] which results in increased methylation of TBC1D30 gene (PMID 33872906)
- [Diethylhexyl Phthalate results in increased abundance of mono-(2-ethylhexyl)phthalate] which results in decreased methylation of TBCD promoter (PMID 33872906)
- [Diethylhexyl Phthalate results in increased abundance of mono-(2-ethylhexyl)phthalate] which results in increased methylation of TBX20 gene (PMID 33872906)
- [Diethylhexyl Phthalate results in increased abundance of mono-(2-ethylhexyl)phthalate] which results in increased methylation of TCP10L gene (PMID 33872906)
